(2S)-4-propylidenepyrrolidine-2-carboxy-[SibD non-ribosomal peptide synthase] (cpd48723) in ModelSEED biochemistry

formula C22H38N4O9PR2S, charge 1; SMILES *[NH2+][C@@H](COP(=O)([O-])OCC(C)(C)[C@@H](O)C(=O)NCCC(=O)NCCSC(=O)[C@@H]1C/C(=C/CC)C[NH2+]1)C(*)=O

MetaCyc Dihydropyrrole-SibD

Formed in:
- (2S)-4-propylidenepyrrolidine-2-carboxy-adenylate + a holo SibD non-ribosomal peptide synthase <=> AMP + (2S)-4-propylidenepyrrolidine-2-carboxy-[SibD non-ribosomal peptide synthase] (rxn58185)
Consumed in:
- 35-Di-OH-MA-SibE-Proteins + (2S)-4-propylidenepyrrolidine-2-carboxy-[SibD non-ribosomal peptide synthase] <=> ACP + (2S)-1-(2-amino-3,5-dihydroxy-4-methylbenzoyl)-4-propylidenepyrrolidine-2-carboxy-[SibD non-ribosomal peptide synthase] (rxn57849)